Families of one transporter superfamily:

8.A.17 - The Na+ Channel Auxiliary Subunit β1-β4 (SCA-β) Family8.A.43 - The NEAT-domain containing methaemoglobin heme sequestration (N-MHS) Family
8.A.77 - The Sheddase (Sheddase) Family
8.A.196 - The Tapasin (Tapasin) Family
8.A.218 - The Triggering Receptor Expressed on Myeloid Cells 2 (TREM2) Family
9.B.87 - The Selenoprotein P Receptor (SelP-Receptor) Family

Name of this entry: Basigin-Tapasin-TREM2/PIGR Superfamily (Transporter Classification Database).